INSIG2: pathway-derived functional interactions
Reactome functional interaction network. Organism: Homo sapiens.

INSIG2 is acted on by [expression control] EGR1, FOS, GATA2, MYC.
INSIG2 is functionally linked, without direction, to [same complex, shared input] SCAP, SREBF1, SREBF2.